tRNA containing 5-methylaminomethyl-2-thiouridylate (cpd12598) in ModelSEED biochemistry

formula C21H31N3O20P3R2S, charge -3, mass 694.0

Synonyms: tRNA containing mnm5s2U

KEGG C04728

Formed in:
- S-Adenosyl-L-methionine + tRNA <=> S-Adenosyl-homocysteine + tRNA containing 5-methylaminomethyl-2-thiouridylate (rxn05868, EC 2.1.1.61)
- S-Adenosyl-L-methionine + tRNA containing 5-aminomethyl-2-thiouridine <=> S-Adenosyl-homocysteine + H+ + tRNA containing 5-methylaminomethyl-2-thiouridylate (rxn14216, EC 2.1.1.61)